ywjI
Bacillus subtilis 168, DBTBS 4.1

Genes
Genes Synonyms Direction Genome position Function COG ID
ywjI
- 3805090..3806055 COG1494G

Operon evidence: Genome analysis
Reference: Presecan E, et al. (1997), Genbank Z49782

Promoters

No Data

Terminator

Terminator sequence Absolute position Position from stop codon Free energy [kcal/mol] Downstream of
AAAAAGCGGGTGTGAGCCCGCTTTAACTTTTGCAGA
     >>>>>>    <<<<<<
3805062..3805077
13..28
-14.8
ywjI
